# Papaverine hydrochloride (JP18/USP)
KEGG drug D02218
Also called: Pavabid (TN)

Properties:
  Formula: C20H21NO4. HCl
  Exact mass: 375.1237
  Mol weight: 375.84

Efficacy:
  Antispasmodic, Smooth muscle relaxant, Vasodilator, Phosphodiesterase inhibitor

Pathways of the targets:
  Calcium signaling pathway (hsa04020)
  cGMP-PKG signaling pathway (hsa04022)
  cAMP signaling pathway (hsa04024)

Classification:
  Anatomical Therapeutic Chemical (ATC) classification > A ALIMENTARY TRACT AND METABOLISM > A03 DRUGS FOR FUNCTIONAL GASTROINTESTINAL DISORDERS > A03A DRUGS FOR FUNCTIONAL GASTROINTESTINAL DISORDERS > A03AD Papaverine and derivatives > A03AD01 Papaverine
  Anatomical Therapeutic Chemical (ATC) classification > G GENITO URINARY SYSTEM AND SEX HORMONES > G04 UROLOGICALS > G04B UROLOGICALS > G04BE Drugs used in erectile dysfunction > G04BE02 Papaverine
  Therapeutic category of drugs in Japan > 1  Agents affecting nervous system and sensory organs > 12  Agents affecting peripheral nervous system > 124  Antispasmodics > 1243  Papaverines
  Classification of Japanese OTC drugs > Agents for digestive organs > 15 Stomach pain and cramp relievers
  Risk category of Japanese OTC drugs > Second-class OTC drugs > Inorganic and organic chemicals > Papaverine
  Target-based classification of drugs > Enzymes > Hydrolases (EC3) > Phosphodiesterases > PDE
  Drugs listed in the Japanese Pharmacopoeia > Chemicals

Comment:
  Papaverine derivative
  Therapeutic category: 1243
  ATC code: A03AD01 G04BE02
  Chemical structure group: DG00043
  Product (DG00043): D02218<JP>
  Product (mixture): D04252<JP>

Cross-references:
  CAS: 61-25-6
  PubChem: 7849277
  LigandBox: D02218
  NIKKAJI: J231.281F
